# hydrophobic/amphiphilic exporter-1 (mainly G- bacteria), HAE1 family
KEGG ortholog K03296
Symbol: TC.HAE1

## Functional classification
- KEGG Orthology (KO) > Not Included in Pathway or Brite > Unclassified: signaling and cellular processes > Transport

## Genes in model organisms
- Bacillus subtilis subsp. subtilis 168: swrC

## Cross-references
- COG: COG0841
- TC: 2.A.6.2
